Slc6a9 (MGI:MGI:95760)
GO-CAM causal activity model. Organism: Mus musculus.

Annotated activities:
- Slc6a9 has glycine transmembrane transporter activity; occurs in brain [direct assay: PMID 1618338]
- Slc6a9 acts causally upstream of or within glycine secretion, neurotransmission [mutant phenotype: PMID 22988142]
- Slc6a9 acts causally upstream of or within glycine transport (occurs in brain) [direct assay: PMID 1618338]
Other statements:
- Slc6a9 (located in membrane (part of brain)) [curator inference: PMID 1618338]
- Slc6a9 (located in plasma membrane (part of amacrine cell; part of retina)) [direct assay: PMID 17724084]